Reaction: 4 PMF [side 1] + 2 cytochrome-aa-ox [side 2] + 2 H2O [side 2] = 4 PMF [side 2] + 2 cytochrome-aa-red [side 2] + O2 [side 2]
Not balanced or not checked. Transport between compartments.
Compounds:
- PMF (MNXM01; mnx:PMF), H, charge 1, SMILES [H+]
- cytochrome-aa-ox (MNXM164694; seedM:cpd18079)
- H2O (WATER; mnx:WATER), H2O, charge 0, SMILES [H]O[H]
- cytochrome-aa-red (MNXM164695; seedM:cpd18080)
- O2 (MNXM735438; chebi:15379), O2, charge 0, SMILES O=O

The same reaction in each source database:
- ModelSEED: 0.5 O2 [inside] + 4 H+ [inside] + cytochrome-aa-red [inside] = H2O [inside] + 2 H+ [outside] + cytochrome-aa-ox [inside]

Names: cytochrome-aa oxidase (2 protons translocated)

Source identifiers: ModelSEED rxn14424
MetaNetX MNXR137930
